CPD-452 (cpd24489) in ModelSEED biochemistry

formula C19H29NO18PR2, charge -1; SMILES *C(=O)OC[C@H](COP(=O)([O-])O[C@@H]1[C@H](O)[C@H](O)[C@@H](O)[C@H](O)[C@H]1O[C@H]1O[C@H](CO)[C@@H](O)[C@H](O)[C@H]1NC(C)=O)OC(*)=O

Synonyms: N-acetyl-alpha-D-glucosaminylphosphatidylinositol

MetaCyc CPD-452

Formed in:
- UDP-N-acetylglucosamine + L-1-phosphatidyl-inositols <=> UDP + H+ + CPD-452 (rxn17556, EC 2.4.1.198)
Consumed in:
- H2O + CPD-452 <=> Acetate + D-Glucosaminylphosphatidylinositol (rxn17777, EC 3.5.1.89)